SLC13 family of sodium-dependent sulphate/carboxylate transporters
Organism: Homo sapiens
Source: scConnect, family

Members (5):
1. SLC13A1, SLC13A2, SLC13A3, SLC13A4, SLC13A5